chemokine receptor cx3cr1
Organism: Homo sapiens
Source: CellPhoneDB, functional category of intercellular communication
Parent category: receptor

Members (1):
CX3CR1